MNXR96573: Phosphatidate cytidylyltransferase (C18:1,C18:1)

Reaction: CTP (MNXM1103718) + Phosphatidic acid (homo sapiens, C18:1, C18:1) (MNXM146431) = diphosphate (MNXM11) + CDP diacylglycerol (homo sapiens, C18:1, C18:1) (MNXM148148)
Not balanced or not checked.
Compounds:
- CTP (MNXM1103718; chebi:37563), C9H12N3O14P3, charge -4, SMILES NC1=NC(=O)N([C@@H]2O[C@H](COP(=O)([O-])OP(=O)([O-])OP(=O)([O-])[O-])[C@@H](O)[C@H]2O)C=C1
- Phosphatidic acid (homo sapiens, C18:1, C18:1) (MNXM146431; biggM:pa_hs_18_1_18_1)
- diphosphate (MNXM11; chebi:33019), HO7P2, charge -3, SMILES [H]OP(=O)([O-])OP(=O)([O-])[O-]
- CDP diacylglycerol (homo sapiens, C18:1, C18:1) (MNXM148148; biggM:cdpdag_hs_18_1_18_1)

The same reaction in each source database:
- BiGG CDS_18_1_18_1 (Phosphatidate cytidylyltransferase (C18:1,C18:1)): Diphosphate + CDP diacylglycerol (homo sapiens, C18:1, C18:1) = CTP C9H12N3O14P3 + H+ + Phosphatidic acid (homo sapiens, C18:1, C18:1)
